MNXR133600: arginase

Reaction: urea (MNXM117) + L-Ornithinamide (MNXM168160) = L-arginine amide (MNXM59305) + H2O (WATER)
Mass and charge balanced.
Compounds:
- urea (MNXM117; chebi:16199), CH4N2O, charge 0, SMILES [H]N([H])C(=O)N([H])[H]
- L-Ornithinamide (MNXM168160; sabiorkM:23087), C5H13N3O, charge 0, SMILES N=C(O)[C@@H](N)CCCN
- L-arginine amide (MNXM59305; chebi:21236), C6H15N5O, charge 0, SMILES N=C(N)NCCC[C@H](N)C(N)=O
- H2O (WATER; mnx:WATER), H2O, charge 0, SMILES [H]O[H]
EC numbers: 3.5.3.1 (arginase)

The same reaction in each source database:
- SABIO-RK 7978: H2O + L-Argininamide = Urea + L-Ornithinamide
